MNXR200402: reaction in the MetaNetX namespace

Reaction: diphosphate + (D-tyrosyl)adenylate = H(+) + ATP + D-tyrosine
Mass and charge balanced.
Compounds:
- diphosphate (MNXM11; chebi:33019), HO7P2, charge -3, SMILES [H]OP(=O)([O-])OP(=O)([O-])[O-]
- (D-tyrosyl)adenylate (MNXM1560076; metacycM:CPD-26482), C19H23N6O9P, charge 0, SMILES NC1=C2N=CN([C@@H]3O[C@H](COP(=O)([O-])OC(=O)[C@H]([NH3+])CC4=CC=C(O)C=C4)[C@@H](O)[C@H]3O)C2=NC=N1
- H(+) (MNXM1; mnx:PROTON), H, charge 1, SMILES [H+]
- ATP (MNXM3; chebi:30616), C10H12N5O13P3, charge -4, SMILES NC1=NC=NC2=C1N=CN2[C@@H]1O[C@H](COP(=O)([O-])OP(=O)([O-])OP(=O)([O-])[O-])[C@@H](O)[C@H]1O
- D-tyrosine (MNXM5704; chebi:58570), C9H11NO3, charge 0, SMILES [NH3+][C@H](CC1=CC=C(O)C=C1)C(=O)[O-]

The same reaction in each source database:
- MetaCyc RXN-23934: D-tyrosine + ATP + H+ => (D-tyrosyl)adenylate + diphosphate
